Dgke, diacylglycerol kinase, epsilon 64kDa (Rattus norvegicus)
============================================================

Lipid-related gene in the LIPID MAPS Proteome Database (LMP013568). Gene ID 497978. UniProt Q2YDU7.

Alternate names: diacylglycerol kinase epsilon;
Map Location: 10q26
KEGG pathways: Glycerolipid metabolism; Glycerophospholipid metabolism; Metabolic pathways; Phosphatidylinositol signaling system
Reactome pathways: Effects of PIP2 hydrolysis; G alpha (q) signalling events; Gastrin-CREB signalling pathway via PKC and MAPK; GPCR downstream signaling; Hemostasis; Platelet activation, signaling and aggregation; Signaling by GPCR; Signal Transduction
GO function: diacylglycerol kinase activity (IEA); NAD+ kinase activity (IEA)
GO process: intracellular signal transduction (IEA); protein kinase C-activating G-protein coupled receptor signaling pathway (IEA)
GO component: cytoplasm (IEA); membrane (IEA)
Domains: ATP-NAD kinase-like domain; Diacylglycerol kinase, accessory domain; Diacylglycerol kinase, catalytic domain; Protein kinase C-like, phorbol ester/diacylglycerol-binding domain